One subsystem of iECs_1301, a genome-scale metabolic model of Escherichia coli O157:H7 str. Sakai: 7 reactions and 5 genes.

1. O-acetyl-L-serine sulfhydrylase, EC 2.5.1.47
   O-Acetyl-L-serine + Thiosulfate => Acetate + S-Sulfo-L-cysteine  (cytosol)
   Genes: ECs3292
   Rhea 30891, 30893; KEGG R03132; MetaNetX MNXR95415

2. Glycolate oxidase
   2-Demethylmenaquinone 8 + Glycolate => 2-Demethylmenaquinol 8 + Glyoxylate  (cytosol)
   MetaNetX MNXR100341

3. Glycolate oxidase
   Glycolate + Menaquinone 8 => Glyoxylate + Menaquinol 8  (cytosol)
   MetaNetX MNXR100340

4. Glycolate oxidase
   Glycolate + Ubiquinone-8 => Glyoxylate + Ubiquinol-8  (cytosol)
   MetaNetX MNXR100339

5. Glutathione peridoxase, EC 1.11.1.9
   2 Reduced glutathione + Hydrogen peroxide => Oxidized glutathione + 2 H2O  (cytosol)
   Genes: ECs2417
   Rhea 16833, 16836; KEGG R00274; MetaNetX MNXR100446

6. Agmatine/putrescine antiporter (periplasm)
   Agmatine [periplasm] + Putrescine [cytosol] <=> Agmatine [cytosol] + Putrescine [periplasm]
   Genes: ECs0614
   MetaNetX MNXR95553

7. Diguanylate cyclase
   2 GTP => Cyclic diguanosine monophosphate + 2 Diphosphate  (cytosol)
   Genes: ECs2122 or ECs2121
   MetaNetX MNXR97353

Genes: ECs3292, ECs2417, ECs0614, ECs2122, ECs2121

Subsystem: Exchange